MNXR198869: (R)-propane-1,2-diol:NAD+ oxidoreductase

Reaction: NADH + H(+) + (R)-lactaldehyde = (R)-propane-1,2-diol + NAD(+)
Mass and charge balanced.
Compounds:
- NADH (MNXM10; chebi:57945), C21H27N7O14P2, charge -2, SMILES NC(=O)C1=CN([C@@H]2O[C@H](COP(=O)([O-])OP(=O)([O-])OC[C@H]3O[C@@H](N4C=NC5=C4N=CN=C5N)[C@H](O)[C@@H]3O)[C@@H](O)[C@H]2O)C=CC1
- H(+) (MNXM1; mnx:PROTON), H, charge 1, SMILES [H+]
- (R)-lactaldehyde (MNXM909; chebi:17167), C3H6O2, charge 0, SMILES C[C@@H](O)C=O
- (R)-propane-1,2-diol (MNXM1364596; chebi:28972), C3H8O2, charge 0, SMILES C[C@@H](O)CO
- NAD(+) (MNXM8; chebi:57540), C21H26N7O14P2, charge -1, SMILES NC(=O)C1=CC=C[N+]([C@@H]2O[C@H](COP(=O)([O-])OP(=O)([O-])OC[C@H]3O[C@@H](N4C=NC5=C4N=CN=C5N)[C@H](O)[C@@H]3O)[C@@H](O)[C@H]2O)=C1
EC numbers: 1.1.1.77 (lactaldehyde reductase)

The same reaction in each source database:
- KEGG R03080 ((R)-propane-1,2-diol:NAD+ oxidoreductase): (R)-Propane-1,2-diol + NAD+ <=> (R)-Lactaldehyde + NADH + H+
- MetaCyc RXN-8641: (R)-propane-1,2-diol + NAD+ <= (R)-lactaldehyde + NADH + H+
- Rhea 23872: (R)-propane-1,2-diol + NAD(+) = (R)-lactaldehyde + NADH + H(+)
- ModelSEED rxn02209 ((R)-Propane-1,2-diol:NAD+ oxidoreductase; (R)[or (S)]-propane-1,2-diol:NAD+ oxidoreductase; L-lactaldehyde:propanediol oxidoreductase; R03080; lacaldehyde reductase (R-propane-1,2-diol forming); lactaldehyde reductase; propanediol:nicotinamide adenine dinucleotide (NAD) oxidoreductase): NAD + (R)-1,2-Propanediol = NADH + H+ + D-Lactaldehyde
- VMH ALCD21_D: Nicotinamide adenine dinucleotide + (R)-propane-1,2-diol => h + Nicotinamide adenine dinucleotide - reduced + (R)-lactaldehyde
- VMH LCARR: h + Nicotinamide adenine dinucleotide - reduced + (R)-lactaldehyde => Nicotinamide adenine dinucleotide + (R)-propane-1,2-diol
- VMH PPDOx: h + Nicotinamide adenine dinucleotide - reduced + (R)-lactaldehyde => Nicotinamide adenine dinucleotide + (R)-propane-1,2-diol
